Organism: Polaromonas sp. (strain JS666 / ATCC BAA-500)

Sub-pathway: succinate from succinyl-CoA (ligase route)
Step 1 of 1: Succinate--CoA ligase [ADP-forming] subunit beta, gene sucC (Bpro_4682), UniProt Q122H7, EC 6.2.1.5
  succinyl-CoA + ADP + phosphate => succinate + ATP + CoA [RHEA:17661]
  succinyl-CoA + GDP + phosphate => GTP + succinate + CoA [RHEA:22120]
  Cofactors: Mg(2+)
  Evidence for the pathway: by sequence model

Pathway: tricarboxylic acid cycle (carbohydrate metabolism) in Polaromonas sp. (strain JS666 / ATCC BAA-500).
